Enzyme: Transferred to 1.7.99.6 and 1.7.2.4
EC 1.7.99.6
Class: Oxidoreductases > Acting on other nitrogenous compounds as donors > With unknown physiological acceptors

Comment
Transferred entry: EC 1.7.99.6, nitrous-oxide reductase. Now EC 1.7.2.4.

History
EC 1.7.99.6 created 1989, modified 1999, deleted 2011
